Pathway: coenzyme A biosynthesis
Organism: Streptococcus pyogenes serotype M12 (strain MGAS9429)

Class: Cofactor biosynthesis

Sub-pathway: CoA from (R)-pantothenate
Step 1 of 5: Pantothenate kinase, gene coaA (MGAS9429_Spy1048), UniProt Q1JLI4, EC 2.7.1.33
  (R)-pantothenate + ATP = (R)-4'-phosphopantothenate + ADP + H(+) [RHEA:16373]
  Location: Cytoplasm
  Evidence for the pathway: by sequence model
Step 4 of 5: Phosphopantetheine adenylyltransferase, gene coaD (MGAS9429_Spy1261), UniProt Q1JKX1, EC 2.7.7.3
  (R)-4'-phosphopantetheine + ATP + H(+) = 3'-dephospho-CoA + diphosphate [RHEA:19801]
  Cofactors: Mg(2+)
  Location: Cytoplasm
  Evidence for the pathway: by sequence model
